Organism: Homo sapiens
Source: PhosphoSitePlus regulatory sites

Modified sites with a known effect (4):
- S335 phosphorylation: TKEGSEFsFSDGEVA | process: cell cycle regulation | PMID 21880710
- S380 phosphorylation: PEQIKEDsLSEESAD | process: cell cycle regulation | PMID 21880710
- S483 phosphorylation: QYRTRTLsITSSGSA | function: molecular association, regulation; intracellular localization | process: cell growth, induced | protein binding: NOB1P (disrupted) | PMID 34125833
- S548 phosphorylation: KSSLEAAsFWGE___ | process: cell cycle regulation | PMID 21880710

Protein: RIOK2 (RIO kinase 2)
Protein type: EC 2.7.11.1; KINASE; Kinase, protein; Protein kinase, Ser/Thr (non-receptor); Protein kinase, atypical
UniProt: Q9BVS4
